TRBV7-4 (Homo sapiens): relations recorded in Comparative Toxicogenomics Database

TRBV7-4 is affected by ivermectin [PMID 32959892].